Enzyme: phosphomevalonate dehydratase
EC 4.2.1.182
Class: Lyases > Carbon-oxygen lyases > Hydro-lyases
Systematic name: (R)-5-phosphomevalonate hydro-lyase

Reaction:
- (R)-5-phosphomevalonate = (2E)-3-methyl-5-phosphooxypent-2-enoate + H2O

Reactions in KEGG:
- (R)-5-Phosphomevalonate <=> trans-Anhydromevalonate 5-phosphate + H2O (R12894)

Substrates:
- (R)-5-phosphomevalonate

Products:
- (2E)-3-methyl-5-phosphooxypent-2-enoate; H2O

Pathways:
- Terpenoid backbone biosynthesis (map00900)
- Metabolic pathways (map01100)
- Biosynthesis of secondary metabolites (map01110)

Comment:
- The enzyme catalyses a step in an archaeal prenyl diphosphate biosynthesis pathway. It belongs to the aconitase X family, and contains a [4Fe-4S] cluster.

Orthologs:
- phosphomecalonate degydratase large subunit (acnX1, K25517)
- phosphomecalonate degydratase small subunit (acnX2, K09128)

History:
- EC 4.2.1.182 created 2023

References:
- Hayakawa H et al. Modified mevalonate pathway of the archaeon Aeropyrum pernix proceeds via trans-anhydromevalonate 5-phosphate. Proc Natl Acad Sci U S A 115:10034-10039 (2018) PMID:30224495
- Yoshida R et al. Reconstruction of the "Archaeal" Mevalonate Pathway from the Methanogenic Archaeon Methanosarcina mazei in Escherichia coli Cells. Appl Environ Microbiol 86:AEM.02889-19 (2020) PMID:31924615
- Komeyama M et al. A [4Fe-4S] cluster resides at the active center of phosphomevalonate dehydratase, a key enzyme in the archaeal modified mevalonate pathway. Front Microbiol 14:1150353 (2023) PMID:36992929
